A compound

Properties:
* Formula: C12H11NO2
* Exact mass: 201.0790
* Mol weight: 201.22

Reactions:
* Carbazole + Oxygen + NADH + H+ <=> this compound + NAD+ (R05414, EC 1.14.12.22)
* this compound + Oxygen <=> 2-Hydroxy-6-oxo-(2'-aminophenyl)-hexa-2,4-dienoate (R05415, EC 1.13.11.-)
* Carbazole + NADPH + H+ + Oxygen <=> this compound + NADP+ (R09512, EC 1.14.12.22)

Pathways:
* Dioxin degradation (map00621)
* Metabolic pathways (map01100)
* Microbial metabolism in diverse environments (map01120)
* Degradation of aromatic compounds (map01220)

Modules:
* Carbazole degradation, carbazole => 2-oxopent-4-enoate + anthranilate (M00544)

The compound described above: 2'-Aminobiphenyl-2,3-diol
KEGG compound C08061

Cross-references:
* PubChem: 10261
* ChEBI: 29010
* PDB-CCD: 9G0[PDBj]
* NIKKAJI: J533.219B
